Caption: The elucidated MIA biosynthetic pathway in Catharanthus roseus. Enzymes catalyzing pathways in the aerial parts of the plant are depicted in green, and enzymes in the roots are depicted in orange. MIA names highlighted in light blue circles have also been identified in Vinca minor. Depicted in the grey box is the rearrangement of the T30 epoxide product, forming an eburnamine-vincamine like skeleton, in cases where T3R is silenced as described in []. The different MIA scaffold classes are depicted by MIA names written in dark blue (iboga-type), light blue (strychnos-type), brown (corynanthe) and purple (aspidosperma). Uncharacterized reactions are depicted with dashed arrows. MEP, methyl-D-erythritol phosphate; GAP, glyceraldehyde 3-phosphate; DXS, 1-deoxy-D-xylulose 5-phosphate synthase; DXR, 1-deoxy-D-xylulose 5-phosphate reductoisomerase; CMS, 2-C-methyl-D-erythritol 4-phosphate synthase; CMK, 4-(cytidine 5′diphospho)-2-C-methyl-D-erythritol kinase; MECS, 2-C-methyl-D-erythritol 2,4-cyclodiphosphate synthase; HDS, (E)-4-hydroxy-3-methylbut-2-enyl diphosphate synthase; HDR, (E)-4-hydroxy-3-methylbut-2-enyl diphosphate reductase; IPP, isopentenyl diphosphate; DMAPP, dimethylallyl diphosphate; IDI, isopentenyl diphosphate isomerase; GPPS, geranyl diphosphate synthase; GES, geraniol synthase; G10H, geraniol 10-hydroxylase; 10HGO, 10-hydroxygeraniol oxidoreductase; IO, iridoid oxidase; IS, iridoid synthase; 7DLGT, 7-deoxyloganetic acid glucosyltransferase; 7DLH, 7-deoxyloganic acid 7-hydroxylase; LAMT, loganic acid O-methyltransferase; SLS, secologanin synthase; TDC, tryptophan decarboxylase; STR, strictosidine synthase; SGD, strictosidine β-glucosidase; GS, geissoschizine synthase; GO, geissoschizine oxidase; SAT, Stemmadenine O-acetyltransferase; CS, catharanthine synthase; VS1/2, vincadifformine synthase 1/2; V19H, vincadifformine 19-hydroxylase; MAT, minovincine 19-O-acetyltransferase; TS, tabersonine synthase; TEX, tabersonine 6,7-epoxidase; T19H, tabersonine 19-hydroxylase; TAT, tabersonine derivative 19-O-acetyltransferase; T16H, tabersonine 16-hydroxylase; 16OMT, 16-hydroxytabersonine O-methyltransferase; T3O, tabersonine 3-oxidase; T3R, tabersonine 3-reductase; NMT, 16-methoxy-2,3-dihydrotabersonine N-methyltransferase; D4H, desacetoxyvindoline 4-hydroxylase; DAT, deacetylvindoline 4-O-acetyltransferase.
Paper: Identifying Genes Involved in Alkaloid Biosynthesis in Vinca minor through Transcriptomics and Gene Co-Expression Analysis. Emily Amor Stander, et al. Biomolecules. 2020 Dec;10(12):1595. PMC7761029, Figure 1
Pathway figure: Elucidated MIA biosynthetic pathway in Catharanthus roseus
